Organism: Streptococcus pyogenes serotype M2 (strain MGAS10270)

Sub-pathway: glycine from L-serine
Step 1 of 1: Serine hydroxymethyltransferase, gene glyA (MGAS10270_Spy0981), UniProt Q1JGU8, EC 2.1.2.1
  (6R)-5,10-methylene-5,6,7,8-tetrahydrofolate + glycine + H2O = (6S)-5,6,7,8-tetrahydrofolate + L-serine [RHEA:15481]
  Cofactors: pyridoxal 5'-phosphate
  Location: Cytoplasm
  Function: Catalyzes the reversible interconversion of serine and glycine with tetrahydrofolate (THF) serving as the one-carbon carrier. This reaction serves as the major source of one-carbon groups required for the biosynthesis of purines, thymidylate, methionine, and other important biomolecules. Also exhibits THF-independent aldolase activity toward beta-hydroxyamino acids, producing glycine and aldehydes, via a retro-aldol mechanism.
  Evidence for the pathway: by sequence model

Pathway: glycine biosynthesis (amino-acid biosynthesis) in Streptococcus pyogenes serotype M2 (strain MGAS10270).
